Organism: Homo sapiens
Source: UniProt tissue, tissue

Members (6):
API5, FTHL17, NXF2B, PAWR, TDRD1, TEX15

Category: Several cancers